phosphocarrier protein HPr
KEGG ortholog K02784
Symbol: ptsH

Pathways
* Phosphotransferase system (PTS) (map02060)

Functional classification
* KEGG Orthology (KO) > Brite Hierarchies > Protein families: signaling and cellular processes > Transporters
* Transporters > Phosphotransferase system (PTS) > Enzyme I and HPr > Phosphocarrier protein HPr

Genes in model organisms
* Escherichia coli K-12 MG1655: ptsH
* Bacillus subtilis subsp. subtilis 168: ptsH
* Pseudomonas aeruginosa PAO1: PA4466

Cross-references
* COG: COG1925
* TC: 8.A.8.1

References
* De Reuse H and Danchin A. The ptsH, ptsI, and crr genes of the Escherichia coli phosphoenolpyruvate-dependent phosphotransferase system: a complex operon with several modes of transcription. J Bacteriol 170:3827-37 (1988) PMID:2457575
* Fujita Y et al. Specific recognition of the Bacillus subtilis gnt cis-acting catabolite-responsive element by a protein complex formed between CcpA and seryl-phosphorylated HPr. Mol Microbiol 17:953-60 (1995) PMID:8596444
